Signed signalling graph, receptors to effectors. Organism: Homo sapiens.

CIITA activates (+) NFYA; RFX5; CREB1
CREB1 activates (+) CD74; HLA-A; HLA-DMA
RFX5 (any of RFX5, RFXAP, RFXANK) activates (+) CD74; HLA-A; HLA-DMA
NFYA (any of NFYA, NFYB, NFYC) activates (+) CD74; HLA-A; HLA-DMA
HLA-DMA (any of HLA-DMA, HLA-DMB, HLA-DOA, HLA-DOB, HLA-DPA1, HLA-DPB1, HLA-DQA1, HLA-DQA2, HLA-DQB1, HLA-DRA, HLA-DRB1, HLA-DRB3, HLA-DRB4, HLA-DRB5) activates (+) HLA-DMA
HLA-DMA (any of HLA-DMA, HLA-DMB, HLA-DOA, HLA-DOB, HLA-DPA1, HLA-DPB1, HLA-DQA1, HLA-DQA2, HLA-DQB1, HLA-DRA, HLA-DRB1, HLA-DRB3, HLA-DRB4, HLA-DRB5) activates (+) CD4 HLA-DMA
HLA-A (any of HLA-A, HLA-B, HLA-C, HLA-E, HLA-F, HLA-G) activates (+) HLA-A
HLA-A (any of HLA-A, HLA-B, HLA-C, HLA-E, HLA-F, HLA-G) activates (+) TAPBP HLA-A
TAPBP HLA-A (any of TAPBP, HLA-A, HLA-B, HLA-C, HLA-E, HLA-F, HLA-G) activates (+) HLA-A
HLA-A (any of HLA-A, HLA-B, HLA-C, HLA-E, HLA-F, HLA-G) activates (+) CD8A HLA-A
CD8A HLA-A (any of CD8A, CD8B, HLA-A, HLA-B, HLA-C, HLA-E, HLA-F, HLA-G) activates (+) KIR2DS2
CD74 activates (+) CD74
HLA-DMA (any of HLA-DMA, HLA-DMB) activates (+) CD74
TNF activates (+) PSME3
IFNG activates (+) PSME3
PSME3 (any of PSME3, PSME1, PSME2) activates (+) Apoptosis
CTSB (any of CTSB, CTSL, CTSS) activates (+) CD74
LGMN activates (+) CD74
CD74 activates (+) CD4 HLA-DMA
CD4 HLA-DMA (any of CD4, HLA-DMA, HLA-DMB, HLA-DOA, HLA-DOB, HLA-DPA1, HLA-DPB1, HLA-DQA1, HLA-DQA2, HLA-DQB1, HLA-DRA, HLA-DRB1, HLA-DRB3, HLA-DRB4, HLA-DRB5) activates (+) Immunity / MHC II

Genes (60): CD4, CD74, CD8A, CD8B, CIITA, CREB1, CTSB, CTSL, CTSS, HLA-A, HLA-B, HLA-C, HLA-DMA, HLA-DMB, HLA-DOA, HLA-DOB, HLA-DPA1, HLA-DPB1, HLA-DQA1, HLA-DQA2, HLA-DQB1, HLA-DRA, HLA-DRB1, HLA-DRB3, HLA-DRB4, HLA-DRB5, HLA-E, HLA-F, HLA-G, IFNG, KIR2DL1, KIR2DL2, KIR2DL3, KIR2DL4, KIR2DL5A, KIR2DS1, KIR2DS2, KIR2DS3, KIR2DS4, KIR2DS5, KIR3DL1, KIR3DL2, KIR3DL3, KLRC1, KLRC2, KLRC3, KLRC4, KLRD1, LGMN, NFYA, NFYB, NFYC, PSME1, PSME2, PSME3, RFX5, RFXANK, RFXAP, TAPBP, TNF

Pathway: Antigen processing and presentation